Pathway figure: CA biosynthetic pathway in S
Paper: Screening of medium constituents for clavulanic acid production by Streptomyces clavuligerus. Kaio César da Silva Rodrigues, et al. Braz J Microbiol. 2018 Oct-Dec;49(4):832-839. PMC6175696, F6

Caption: CA biosynthetic pathway in S. clavuligerus showing the conversion of glutamate to 2-oxoglutarate, which causes the release of ammonium.
